Reaction: CDP-choline + Diacylglycerol (homo sapiens, C18:0, C20:4) cytosol = CMP + Phosphatidylcholine (homo sapiens, C18:0, C20:4) cytosol
Not balanced or not checked.
Compounds:
- CDP-choline (MNXM1103046; chebi:58779), C14H25N4O11P2, charge -1, SMILES C[N+](C)(C)CCOP(=O)([O-])OP(=O)([O-])OC[C@H]1O[C@@H](N2C=CC(N)=NC2=O)[C@H](O)[C@@H]1O
- Diacylglycerol (homo sapiens, C18:0, C20:4) cytosol (MNXM146144; biggM:dag_hs_18_0_20_4)
- CMP (MNXM1103302; chebi:60377), C9H12N3O8P, charge -2, SMILES NC1=NC(=O)N([C@@H]2O[C@H](COP(=O)([O-])[O-])[C@@H](O)[C@H]2O)C=C1
- Phosphatidylcholine (homo sapiens, C18:0, C20:4) cytosol (MNXM147594; biggM:pchol_hs_18_0_20_4)

The same reaction in each source database:
- BiGG: CMP C9H12N3O8P + H+ + Phosphatidylcholine (homo sapiens, C18:0, C20:4) cytosol = CDPcholine C14H25N4O11P2 + Diacylglycerol (homo sapiens, C18:0, C20:4) cytosol

Names: CEPTC 18 0 20 4

Source identifiers: BiGG CEPTC_18_0_20_4
MetaNetX MNXR96601
